Compound: Phosphoallohydroxy-L-lysine
KEGG compound C16743

Properties
  Formula: C6H15N2O6P
  Exact mass: 242.0668
  Mol weight: 242.1669

Cross-references
  PubChem: 96023267
  ChEBI: 80698
  NIKKAJI: J2.805.515C
